Independent versus competing TFs
Cross Talk and Interference Enhance Information Capacity of a Signaling Pathway. Sahand Hormoz. Biophys J. 2013 Mar 5;104(5):1170-1180. PMC3870809, Figure 2

Independent versus competing TFs. (A) Nonoverlapping binding sites. Fractional binding-site occupations, , are not correlated, nor is the noise in estimates of . The expression level, g, is dependent on both inputs. (B) Overlapping binding sites. are dependent, resulting in correlated noise in estimating and .

Text mining of the figure suggests these Homo sapiens genes: C1QA, C1QC, C1R, C2, C1QB, C1S
